MNXR103248: Phosphatidylserine flippase

Reaction: H(+) (MNXM1) [side 1] + ADP (MNXM40333) [side 1] + Phosphatidylserine (MNXM732666) [side 1] + phosphate (MNXM9) [side 1] = ATP (MNXM3) [side 1] + Phosphatidylserine (MNXM732666) [side 2] + H2O (WATER) [side 1]
Mass and charge balanced. Transport between compartments.
Compounds:
- H(+) (MNXM1; mnx:PROTON), H, charge 1, SMILES [H+]
- ADP (MNXM40333; chebi:456216), C10H12N5O10P2, charge -3, SMILES NC1=NC=NC2=C1N=CN2[C@@H]1O[C@H](COP(=O)([O-])OP(=O)([O-])[O-])[C@@H](O)[C@H]1O
- Phosphatidylserine (MNXM732666; biggM:ps_cho), C8H11NO10P*2, charge -1, SMILES [*]C(=O)OCC(COP(=O)([O-])OC[C@H](N)C(=O)O)OC([*])=O
- phosphate (MNXM9; chebi:43474), HO4P, charge -2, SMILES [H]OP(=O)([O-])[O-]
- ATP (MNXM3; chebi:30616), C10H12N5O13P3, charge -4, SMILES NC1=NC=NC2=C1N=CN2[C@@H]1O[C@H](COP(=O)([O-])OP(=O)([O-])OP(=O)([O-])[O-])[C@@H](O)[C@H]1O
- H2O (WATER; mnx:WATER), H2O, charge 0, SMILES [H]O[H]

The same reaction in each source database:
- BiGG PSFLIP_cho (Phosphatidylserine flippase): ADP C10H12N5O10P2 [cytosol] + H+ [cytosol] + Phosphate [cytosol] + Phosphatidylserine [cytosol] = ATP C10H12N5O13P3 [cytosol] + H2O H2O [cytosol] + Phosphatidylserine [extracellular]
